trans-1,2-Dihydronaphthalene-1,2-diol (cpd02747) in ModelSEED biochemistry

formula C10H10O2, charge 0, mass 162.0; SMILES O[C@H]1C=Cc2ccccc2[C@@H]1O; InChIKey QPUHWUSUBHNZCG-UWVGGRQHSA-N

Synonyms: (1S,2S)-1,2-Dihydronaphthalene-1,2-diol; (1S,2S)-1,2-dihydronaphthalene-1,2-diol; (1S,2S)-1,2-dihydroxy-1,2-dihydronaphthalene

KEGG C04514; ChEBI 28809

Formed in:
- NADH + O2 + H+ + Naphthalene => NAD + trans-1,2-Dihydronaphthalene-1,2-diol (rxn02124, EC 1.14.12.12)
- H2O + (1S,2R)-Naphthalene epoxide <=> trans-1,2-Dihydronaphthalene-1,2-diol (rxn15646, EC 3.3.2.9)
Consumed in:
- trans-1,2-Dihydronaphthalene-1,2-diol => H2O + (1R,2S)-Naphthalene epoxide (rxn15644, EC 3.3.2.9)
- NADP + trans-1,2-Dihydronaphthalene-1,2-diol => NADPH + H+ + 1,2-Naphthalenediol (rxn15648, EC 1.3.1.20)
- NADPH + O2 + H+ + trans-1,2-Dihydronaphthalene-1,2-diol => H2O + NADP + 1,2-Dihydroxy-3,4-epoxy-1,2,3,4-tetrahydronaphthalene (rxn15650)